Biotin metabolism (KEGG pathway; reactions matched in BKMS-react)

1. ATP + 6-carboxyhexanoate + CoA = AMP + diphosphate + 6-carboxyhexanoyl-CoA
   enzyme: 6-carboxyhexanoate-CoA ligase (EC 6.2.1.14) [Bacillus subtilis subsp. subtilis str. 168 bioW]; dicarboxylate-CoA ligase (EC 6.2.1.23)
   note: natural substrates
   ids: KEGG R03209; MetaCyc 6-CARBOXYHEXANOATE--COA-LIGASE-RXN; BRENDA BR65
2. epsilon-N-biotinyl-L-lysine + H2O = biotin + L-lysine
   enzyme: biotinidase (EC 3.5.1.12) [Homo sapiens BTD; Mus musculus Btd]
   note: natural substrates
   ids: KEGG R01077; MetaCyc RXN-16474; BRENDA BS116041
3. 6-carboxyhexanoyl-CoA + L-alanine = 8-amino-7-oxononanoate + CoA + CO2
   enzyme: 8-amino-7-oxononanoate synthase (EC 2.3.1.47) [Escherichia coli K-12 bioF; Arabidopsis thaliana BIOF; Bacillus subtilis subsp. subtilis str. 168 kbl, bioF]
   note: natural substrates
   ids: KEGG R03210; MetaCyc 7KAPSYN-RXN; SABIO-RK 3037; BRENDA BS320929
4. S-adenosyl-L-methionine + 8-amino-7-oxononanoate = S-adenosyl-4-(methylsulfanyl)-2-oxobutanoate + 7,8-diaminononanoate
   enzyme: 8-amino-7-oxononanoate synthase (EC 2.3.1.47) [Escherichia coli K-12 bioF; Arabidopsis thaliana BIOF; Bacillus subtilis subsp. subtilis str. 168 kbl, bioF]; adenosylmethionine-8-amino-7-oxononanoate transaminase (EC 2.6.1.62) [Saccharomyces cerevisiae S288C BIO3; Escherichia coli K-12 bioA; Arabidopsis thaliana BIO3-BIO1]
   note: natural substrates
   ids: KEGG R03231; MetaCyc DAPASYN-RXN; SABIO-RK 3057; BRENDA BR47441,BS406980
5. Dethiobiotin + Sulfur donor + 2 S-Adenosyl-L-methionine + 2 e- + 2 H+ <=> Biotin + 2 L-Methionine + 2 5'-Deoxyadenosine
   enzyme: biotin synthase (EC 2.8.1.6) [Saccharomyces cerevisiae S288C BIO2; Escherichia coli K-12 bioB; Arabidopsis thaliana BIO2; Bacillus subtilis subsp. subtilis str. 168 bioB]
   note: the reactant sulfur is not elemental sulfur, but it may be from the enzyme itself ([2Fe-2S] iron-sulfur centre)   multi-step reaction; natural substrates, multi-step reaction, generic
   ids: KEGG R01078
6. Biotinyl-5'-AMP + Apo-[carboxylase] <=> AMP + Holo-[carboxylase]
   enzyme: no enzyme assigned; biotin-[propionyl-CoA-carboxylase (ATP-hydrolysing)] ligase (EC 6.3.4.10) [Homo sapiens HLCS; Mus musculus Hlcs; Saccharomyces cerevisiae S288C BPL1]; biotin-[methylcrotonoyl-CoA-carboxylase] ligase (EC 6.3.4.11) [Homo sapiens HLCS; Mus musculus Hlcs; Saccharomyces cerevisiae S288C BPL1; Arabidopsis thaliana HCS1]; biotin-[biotin carboxyl-carrier protein] ligase (EC 6.3.4.15) [Homo sapiens HLCS; Mus musculus Hlcs; Saccharomyces cerevisiae S288C BPL1; Escherichia coli K-12 birA; Arabidopsis thaliana HCS1; Bacillus subtilis subsp. subtilis str. 168 birA]; biotin-[methylmalonyl-CoA-carboxytransferase] ligase (EC 6.3.4.9) [Homo sapiens HLCS; Mus musculus Hlcs; Saccharomyces cerevisiae S288C BPL1]
   note: general reaction (see R04562, R04563, R04582 and R04604)   following after R01074; natural substrates, protein
   ids: KEGG R05145; MetaCyc RXN-22002
7. Biocytin + 2 Peptide <=> Holo-[carboxylase] + 2 H2O
   enzyme:  (EC 3.4)
   note: natural substrates, protein
   ids: KEGG R04869
8. biotin + ATP = biotinyl-5'-AMP + diphosphate
   enzyme: no enzyme assigned; biotin-CoA ligase (EC 6.2.1.11); biotin-[propionyl-CoA-carboxylase (ATP-hydrolysing)] ligase (EC 6.3.4.10) [Homo sapiens HLCS; Mus musculus Hlcs; Saccharomyces cerevisiae S288C BPL1]; biotin-[methylcrotonoyl-CoA-carboxylase] ligase (EC 6.3.4.11) [Homo sapiens HLCS; Mus musculus Hlcs; Saccharomyces cerevisiae S288C BPL1; Arabidopsis thaliana HCS1]; biotin-[biotin carboxyl-carrier protein] ligase (EC 6.3.4.15) [Homo sapiens HLCS; Mus musculus Hlcs; Saccharomyces cerevisiae S288C BPL1; Escherichia coli K-12 birA; Arabidopsis thaliana HCS1; Bacillus subtilis subsp. subtilis str. 168 birA]; biotin-[methylmalonyl-CoA-carboxytransferase] ligase (EC 6.3.4.9) [Homo sapiens HLCS; Mus musculus Hlcs; Saccharomyces cerevisiae S288C BPL1]
   note: first step of two-step reaction (R01075, R04562, R04563, R04582 or R04604)   subsequently R05145 or R03762; natural substrates
   ids: KEGG R01074; MetaCyc RXN0-7192; BRENDA BS398826
9. ATP + 7,8-diaminononanoate + CO2 = ADP + phosphate + dethiobiotin
   enzyme: dethiobiotin synthase (EC 6.3.3.3) [Saccharomyces cerevisiae S288C BIO4; Escherichia coli K-12 bioD1, bioD2; Arabidopsis thaliana BIO3-BIO1; Bacillus subtilis subsp. subtilis str. 168 bioD]
   note: two-step reaction (see R12933+R12934); natural substrates
   ids: KEGG R03182; MetaCyc DETHIOBIOTIN-SYN-RXN; SABIO-RK 3011; BRENDA BR128
10. Biotinyl-5'-AMP + CoA <=> AMP + Biotinyl-CoA
   enzyme: biotin-CoA ligase (EC 6.2.1.11)
   note: second step of two-step reaction (R01075, R01074+R03762)   followng after R01074; natural substrates
   ids: KEGG R03762
Gene names in square brackets are Swiss-Prot proteins with that EC number.